# Acylic monoterpene utilization (PWYB-5720)

Organism: Pseudomonas aeruginosa PAO1
Source: PAMDB

## Reactions of these enzymes among the pathway's metabolites
1. gamma-carboxygeranyl Coenzyme A => 3-hydroxy-3-isohexenylglutaryl-CoA; enzyme: putative isohexenylglutaconyl-CoA hydratase gamma-carboxygeranyl-CoA hydratase (atuE)
2. citronellyl-CoA => cis-geranyl CoA; enzyme: citronellyl-CoA dehydrogenase, AtuD (atuD)

## Proteins
geranyl-CoA carboxylase, beta-subunit geranyl-coenzymeA-carboxylase subunit, AtuC (atuC, PA2888); putative isohexenylglutaconyl-CoA hydratase gamma-carboxygeranyl-CoA hydratase (atuE, PA2890); geranyl-CoA carboxylase, alpha-subunit (biotin-containing) gamma-carboxygeranyl-CoA hydratase (atuF, PA2891); citronellyl-CoA dehydrogenase, AtuD (atuD, PA2889)

## Metabolites
Carbon dioxide; acetate; geraniol; citronellal; geranial; citronellate; 3,7-dimethyloct-6-en-1-ol; geranylate; citronellyl-CoA; 3-oxo-7-methyl-6-octenoyl-Coenzyme A; 3-hydroxy-3-isohexenylglutaryl-CoA; gamma-carboxygeranyl Coenzyme A; cis-geranyl CoA